# inhibitor of nuclear factor kappa-B kinase subunit beta
KEGG ortholog K07209
Symbol: IKBKB, IKKB
EC: 2.7.11.10

[Pathways]
Antifolate resistance (map01523)
MAPK signaling pathway (map04010)
Ras signaling pathway (map04014)
Chemokine signaling pathway (map04062)
NF-kappa B signaling pathway (map04064)
FoxO signaling pathway (map04068)
mTOR signaling pathway (map04150)
PI3K-Akt signaling pathway (map04151)
Apoptosis (map04210)
Osteoclast differentiation (map04380)
Cadherin signaling (map04519)
Toll-like receptor signaling pathway (map04620)
NOD-like receptor signaling pathway (map04621)
RIG-I-like receptor signaling pathway (map04622)
Cytosolic DNA-sensing pathway (map04623)
Toll and Imd signaling pathway (map04624)
C-type lectin receptor signaling pathway (map04625)
IL-17 signaling pathway (map04657)
Th1 and Th2 cell differentiation (map04658)
Th17 cell differentiation (map04659)
T cell receptor signaling pathway (map04660)
B cell receptor signaling pathway (map04662)
TNF signaling pathway (map04668)
Neurotrophin signaling pathway (map04722)
Insulin signaling pathway (map04910)
Adipocytokine signaling pathway (map04920)
Type II diabetes mellitus (map04930)
Insulin resistance (map04931)
Non-alcoholic fatty liver disease (map04932)
Alcoholic liver disease (map04936)
Alzheimer disease (map05010)
Epithelial cell signaling in Helicobacter pylori infection (map05120)
Pathogenic Escherichia coli infection (map05130)
Shigellosis (map05131)
Salmonella infection (map05132)
Yersinia infection (map05135)
Chagas disease (map05142)
Toxoplasmosis (map05145)
Hepatitis C (map05160)
Hepatitis B (map05161)
Measles (map05162)
Human cytomegalovirus infection (map05163)
Influenza A (map05164)
Human papillomavirus infection (map05165)
Human T-cell leukemia virus 1 infection (map05166)
Kaposi sarcoma-associated herpesvirus infection (map05167)
Herpes simplex virus 1 infection (map05168)
Epstein-Barr virus infection (map05169)
Human immunodeficiency virus 1 infection (map05170)
Coronavirus disease - COVID-19 (map05171)
Pathways in cancer (map05200)
MicroRNAs in cancer (map05206)
Chemical carcinogenesis - reactive oxygen species (map05208)
Pancreatic cancer (map05212)
Prostate cancer (map05215)
Chronic myeloid leukemia (map05220)
Acute myeloid leukemia (map05221)
Small cell lung cancer (map05222)
PD-L1 expression and PD-1 checkpoint pathway in cancer (map05235)
Lipid and atherosclerosis (map05417)
Fluid shear stress and atherosclerosis (map05418)

[Diseases]
Combined immunodeficiency (H00093)

[Functional classification]
KEGG Orthology (KO) > Brite Hierarchies > Protein families: metabolism > Protein kinases
Enzymes > 2. Transferases > 2.7  Transferring phosphorus-containing groups > 2.7.11  Protein-serine/threonine kinases > 2.7.11.10  IkappaB kinase
Protein kinases > Serine/threonine kinases: Other > IKK family [OT]

[Genes in model organisms]
Homo sapiens (human): IKBKB
Mus musculus (house mouse): Ikbkb
Drosophila melanogaster (fruit fly): IKKbeta
Rattus norvegicus (rat): Ikbkb
Danio rerio (zebrafish): ikbkb

[Cross-references]
GO: 0008384

[References]
Hu MC et al. IkappaB kinase promotes tumorigenesis through inhibition of forkhead FOXO3a. Cell 117:225-37 (2004) doi:10.1016/S0092-8674(04)00302-2
Woronicz JD et al. IkappaB kinase-beta: NF-kappaB activation and complex formation with IkappaB kinase-alpha and NIK. Science 278:866-9 (1997) PMID:9346485
